microRNA: hsa-miR-4728-5p
Species: Homo sapiens
Database: miRTarBase
Content: experimentally tested microRNA to target interactions; genes are those of the organism named

Repressed targets with strong evidence (1):
- PADI2 (peptidyl arginine deiminase 2): Luciferase reporter assay; PMID 26927695

Weak evidence from HITS-CLIP, PMID 19536157 (11):
ZNF503, DPYSL5, RRM2, BTNL3, ZCCHC24, SCAND3, SNX12, SOWAHA, OGG1, CD200R1, STK35

Weak evidence from HITS-CLIP, PMID 22927820 (2):
- SNX27 (sorting nexin 27)
- ZNF674 (zinc finger protein 674)

Weak evidence from HITS-CLIP, PMID 23313552 (83):
- DHODH (dihydroorotate dehydrogenase (quinone))
- SIT1 (signaling threshold regulating transmembrane adaptor 1)
- FBXO45 (F-box protein 45)
- MANSC1 (MANSC domain containing 1)
- CEP104 (centrosomal protein 104)
- INMT (indolethylamine N-methyltransferase)
- NCMAP (non-compact myelin associated protein)
- TES (testin LIM domain protein)
- AGTRAP (angiotensin II receptor associated protein)
- MOCS3 (molybdenum cofactor synthesis 3)
- C3 (complement C3)
- HAVCR1 (hepatitis A virus cellular receptor 1)
- MOB3A (MOB kinase activator 3A)
- ZNF460 (zinc finger protein 460)
- EVI5 (ecotropic viral integration site 5)
- ARL10 (ARF like GTPase 10)
- LLGL1 (LLGL scribble cell polarity complex component 1)
- DTD2 (D-aminoacyl-tRNA deacylase 2)
- COX18 (cytochrome c oxidase assembly factor COX18)
- SLC27A1 (solute carrier family 27 member 1)
- DHDDS (dehydrodolichyl diphosphate synthase subunit)
- GARIN1A (golgi associated RAB2 interactor 1A)
- ZNF641 (zinc finger protein 641)
- GAPVD1 (GTPase activating protein and VPS9 domains 1)
- TTC21B (tetratricopeptide repeat domain 21B)
- RAB33B (RAB33B, member RAS oncogene family)
- PURB (purine rich element binding protein B)
- PIGR (polymeric immunoglobulin receptor)
- ZNF708 (zinc finger protein 708)
- CDH7 (cadherin 7)
- AGBL5 (AGBL carboxypeptidase 5)
- GPKOW (G-patch domain and KOW motifs)
- SLC1A5 (solute carrier family 1 member 5)
- ZNF548 (zinc finger protein 548)
- ZNF681 (zinc finger protein 681)
- AGXT2 (alanine--glyoxylate aminotransferase 2)
- PNMA2 (PNMA family member 2)
- TMEM120B (transmembrane protein 120B)
- SYTL3 (synaptotagmin like 3)
- EPG5 (ectopic P-granules 5 autophagy tethering factor)
- C11orf58 (chromosome 11 open reading frame 58)
- TMPRSS12 (transmembrane serine protease 12)
- TACO1 (translational activator of cytochrome c oxidase I)
- CCDC80 (coiled-coil domain containing 80)
- PRR13 (proline rich 13)
- ZNF117 (zinc finger protein 117)
- SLC60A1 (solute carrier family 60 member 1)
- ZMYM1 (zinc finger MYM-type containing 1)
- ZNF749 (zinc finger protein 749)
- CCDC120 (coiled-coil domain containing 120)
- HBS1L (HBS1 like translational GTPase)
- ZNF417 (zinc finger protein 417)
- SNRPD3 (small nuclear ribonucleoprotein D3 polypeptide)
- CLCC1 (chloride channel CLIC like 1)
- KIAA1328 (KIAA1328)
- FYTTD1 (forty-two-three domain containing 1)
- MICOS10 (mitochondrial contact site and cristae organizing system subunit 10)
- GEMIN4 (gem nuclear organelle associated protein 4)
- CAMLG (calcium modulating ligand)
- GLUL (glutamate-ammonia ligase)
- ANKRD40 (ankyrin repeat domain 40)
- GP5 (glycoprotein V platelet)
- RETREG2 (reticulophagy regulator family member 2)
- SCNM1 (sodium channel modifier 1)
- MED16 (mediator complex subunit 16)
- NDUFS5 (NADH:ubiquinone oxidoreductase subunit S5)
- QPCTL (glutaminyl-peptide cyclotransferase like)
- PLLP (plasmolipin)
- GPBP1 (GC-rich promoter binding protein 1)
- MSL2 (MSL complex subunit 2)
- SPAST (spastin)
- MYADM (myeloid associated differentiation marker)
- RAB4A (RAB4A, member RAS oncogene family)
- ZYG11A (zyg-11 family member A, cell cycle regulator)
- MRNIP (MRN complex interacting protein)
- PJVK (pejvakin)
- ADIPOQ (adiponectin, C1Q and collagen domain containing)
- ZNF17 (zinc finger protein 17)
- YME1L1 (YME1 like 1 ATPase)
- GOLGA3 (golgin A3)
- ATXN3 (ataxin 3)
- ZNF695 (zinc finger protein 695)
- WARS1 (tryptophanyl-tRNA synthetase 1)

Weak evidence from HITS-CLIP, PMID 23706177 (21):
INTS7, COX6B1, ITGA3, BRI3BP, IBA57, EXOSC2, DUSP19, SAR1A, IKZF3, SMS, MAPK1IP1L, SLC38A7, PRIM2, EIF4A3, PLEKHB2, F2RL2, ARL8B, TRMT9B, PHACTR4, SLC11A2, PRXL2C

Weak evidence from HITS-CLIP, PMID 23824327 (171):
ABI2, ACAA2, ACAP2, AFG2A, AGAP9, AHR, AKIP1, ANGPT4, APOBEC3F, AQP6, ARMH3, ARSK, ATF6, ATL3, ATP1B4, ATP6V1A, CAPN7, CAPZB, CBY3, CCDC77, CD3D, CD40LG, CDKAL1, CEP43, CEP97,
CERT1, CHMP1B, CHORDC1, CLEC7A, COXFA4P1, CPSF2, CRCP, CRIPT, CRKL, CRTAP, CSTF1, DESI1, DNAH9, DNAL1, DOCK7, DSEL, DSN1, EBNA1BP2, ERCC6L2, FAT3, FBXW8, FOSL2, FRRS1, GCNT4, GGCX,
GLP2R, GPC4, GRWD1, HECTD3, HINT1, HOOK3, HSD17B12, IGF1, IGSF6, ING1, ITGB3, KIAA1210, KIF1C, KLHL21, KLHL26, KLLN, LINC00598, LONRF2, LRIG2, LRRC47, LYSET, MACF1, MBL2, MCF2L2, MED28,
MMAB, MOB1B, MRPS16, MTMR10, MYH9, NAV1, NDUFA7, NKRF, NPR1, NUDT19, NUP155, OSBPL10, OSBPL2, PAPOLA, PCDHB11, PDE7A, PGAM5, PLCE1, PLD6, PLEKHA1, PLEKHH1, PMPCA, POLR2J3, POLR3D, POLR3K,
POPDC1, PPEF2, PPM1D, PPTC7, PRICKLE1, PRRG4, PTRH2, RAB36, RAP2B, RASSF9, RBMS2, RFTN2, RHOF, RNF24, RPL7L1, RRAD, SCD5, SGTB, SLC10A6, SLC16A4, SLC19A3, SLC1A2, SLC25A34, SLC29A4, SLFN12L,
SMAD9, SMTNL2, SNRPD1, SNX1, SSR1, SSR3, STK4, STRIP2, SYNJ2, TASOR, TBC1D19, TESMIN, THAP5, TIAL1, TMEM91, TMPPE, TMPRSS11BNL, TMTC1, TOR1AIP2, TOX4, TRAF3IP2, TRIM13, TRIM65, TRIM66, TRUB2,
TTC39B, UBE2D4, UBXN2B, ULBP3, UPK3BL1, UQCRQ, WDR75, WIZ, WWTR1, XKR4, ZKSCAN3, ZNF124, ZNF280C, ZNF284, ZNF324B, ZNF451, ZNF500, ZNF665, ZNF701, ZNF770, ZNF878

Weak evidence from HITS-CLIP, PMID 24906430 (2):
ITGA11, UBLCP1

Weak evidence from HITS-CLIP, PMID 27418678 (9):
- ARL5C (ARF like GTPase 5C)
- MAPKAPK5 (MAPK activated protein kinase 5)
- MATN3 (matrilin 3)
- NRIP3 (nuclear receptor interacting protein 3)
- RAB21 (RAB21, member RAS oncogene family)
- RBM43 (RNA binding motif protein 43)
- SHISA2 (shisa family member 2)
- TRAPPC2 (trafficking protein particle complex subunit 2)
- TVP23C (trans-golgi network vesicle protein 23 homolog C)

Weak evidence from PAR-CLIP, PMID 20371350 (21):
- ARPC3 (actin related protein 2/3 complex subunit 3)
- ATP6V1B1 (ATPase H+ transporting V1 subunit B1)
- DNAH10OS (dynein axonemal heavy chain 10 opposite strand)
- DNAJC24 (DnaJ heat shock protein family (Hsp40) member C24)
- EXOC8 (exocyst complex component 8)
- GCFC2 (GC-rich sequence DNA-binding factor 2)
- GPR173 (G protein-coupled receptor 173)
- GPRC5C (G protein-coupled receptor class C group 5 member C)
- HES6 (hes family bHLH transcription factor 6)
- IQSEC3 (IQ motif and Sec7 domain ArfGEF 3)
- KRT80 (keratin 80)
- LINC02907 (long independently transcribed non-coding RNA 2907)
- ONECUT3 (one cut homeobox 3)
- PLAGL2 (PLAG1 like zinc finger 2)
- RPP25 (ribonuclease P/MRP subunit p25)
- SAMD14 (sterile alpha motif domain containing 14)
- SLC35E2A (solute carrier family 35 member E2A (pseudogene))
- SUSD1 (sushi domain containing 1)
- THRA (thyroid hormone receptor alpha)
- TPCN2 (two pore segment channel 2)
- ZBTB37 (zinc finger and BTB domain containing 37)

Weak evidence from PAR-CLIP, PMID 21572407 (5):
ADAR KLF8 TRIM44 BMP3 TSPYL1

Weak evidence from PAR-CLIP, PMID 22012620 (4):
RPRD2, IER5, PHC1, VSTM5

Weak evidence from PAR-CLIP, PMID 22100165 (5):
- BEST3 (bestrophin 3)
- CFAP65 (cilia and flagella associated protein 65)
- JUN (Jun proto-oncogene, AP-1 transcription factor subunit)
- RAD51B (RAD51 paralog B)
- ZNF491 (zinc finger protein 491)

Weak evidence from PAR-CLIP, PMID 22291592 (2):
DYRK1B, TAGLN

Weak evidence from PAR-CLIP, PMID 23446348 (33):
- ALG10B (ALG10 alpha-1,2-glucosyltransferase B)
- ARL5B (ARF like GTPase 5B)
- CDKN1B (cyclin dependent kinase inhibitor 1B)
- CEP20 (centrosomal protein 20)
- CPM (carboxypeptidase M)
- DFFA (DNA fragmentation factor subunit alpha)
- DNAH17 (dynein axonemal heavy chain 17)
- DNAJC8 (DnaJ heat shock protein family (Hsp40) member C8)
- DUSP28 (dual specificity phosphatase 28)
- ESCO2 (establishment of sister chromatid cohesion N-acetyltransferase 2)
- FBXW2 (F-box and WD repeat domain containing 2)
- GNG4 (G protein subunit gamma 4)
- IRAK3 (interleukin 1 receptor associated kinase 3)
- LSG1 (large 60S subunit nuclear export GTPase 1)
- METTL14 (methyltransferase 14, N6-adenosine-methyltransferase non-catalytic subunit)
- NCKIPSD (NCK interacting protein with SH3 domain)
- NRF1 (nuclear respiratory factor 1)
- PDGFRA (platelet derived growth factor receptor alpha)
- RAD51 (RAD51 recombinase)
- RPP30 (ribonuclease P/MRP subunit p30)
- RRP7A (ribosomal RNA processing 7 homolog A)
- SLC25A45 (solute carrier family 25 member 45)
- SUGT1 (SGT1 assembly cochaperone of MIS12 kinetochore complex)
- SUMF2 (sulfatase modifying factor 2)
- TMEM11 (transmembrane protein 11)
- TMEM167A (transmembrane protein 167A)
- TMEM41B (transmembrane protein 41B)
- UBL4A (ubiquitin like 4A)
- UBXN2A (UBX domain protein 2A)
- ZCCHC8 (zinc finger CCHC-type containing 8)
- ZFAND4 (zinc finger AN1-type containing 4)
- ZNF250 (zinc finger protein 250)
- ZNF860 (zinc finger protein 860)

Weak evidence from PAR-CLIP, PMID 23592263 (242):
IGFBP4, HMGXB4, RAB7A, HAP1, ZFHX3, NKX6-2, DUSP7, NDUFA5, SNX19, PHYHIP, RAB2B, PPFIA3, NGFR, TSPYL4, UST, STRN4, TTF2, RNF157, HHIP, DDX19A, SFT2D2, KBTBD12, ACADL, ASCL2, ZNF394,
MIGA2, CLSTN1, SREBF1, CTDNEP1, POTEG, TTLL9, AK2, ARL8A, UBE2B, FTSJ3, CAPN15, GPATCH3, CAMK2A, TP53, CALR, ATP2A3, KANSL1, YIPF2, HACE1, BTG2, NOA1, C10orf55, ZNF490, INO80E, TJP3,
SEMA3F, SSBP2, PHAX, CDK14, SNU13, HOXC4, XRCC6, CARM1, PGPEP1, CHST12, CNBP, NRBP1, EMID1, NAT9, SH3TC2, TET3, TTLL1, TMEM63C, BDNF-AS, FN3KRP, RNF111, MAT1A, C20orf96, HAUS3, WAC,
VPS37C, TOMM20, YAE1, MLLT1, GATA6, LENG8, NCOR2, CASZ1, ZFP69B, B3GALT5, SLITRK5, IQSEC2, ANKRD45, SLC29A1, AIP, PLXND1, DPH2, PSMD11, SERAC1, NFIX, ARHGEF2, EIF5AL1, AMER1, ZNF740, MBD6,
NLGN2, ENTPD7, CIAPIN1, CRISPLD2, MINK1, MNT, SUMO1, MCRIP1, STARD3, TBXA2R, MYH14, NUP43, MEX3A, QSOX2, MPLKIP, NFIC, ZNF317, AGO2, SRCIN1, CHRDL1, DPM2, CACNB1, WNT7B, MRPL12, LINGO3,
RPS6KA4, CREBL2, PKNOX2, ARHGAP31, ASPH, CBS, HOXB13, CES3, TLCD2, FAM234A, HAVCR2, NAV2, MSI1, SESN2, CYP2W1, SLC35F6, PGAM4, PRP4K, PLEKHG2, PARP11, CNOT6L, PTPRE, SACK1B, MARK2, FADS6,
PNPLA6, MORN4, SSTR1, CLSPN, KCNK3, TRAF6, NOL10, PDE7B, LRRC20, VPS52, CST9, ISL2, SCAMP4, BTF3L4, PRR12, SIPA1, TIGD5, FBXL18, ANKRD13B, PPP2R2B, SLC47A1, SAMD10, LAX1, ADA2, C1D,
UBE2S, RASD1, COL5A1, EPHB2, NEUROD2, STK11, TANGO2, HLA-A, TMPRSS5, TACR3, SRRD, OPA3, TM6SF2, TBC1D25, RAB11B, QDPR, DLGAP3, MLXIP, ZNF134, PPM1L, SYNGR1, ZNF562, SLC7A5, CRLF3, ASXL1,
KHSRP, DISC1, ZNF70, SCD, PHF12, DNLZ, SACK1H, FEM1A, MAVS, ZNF584, NRGN, PRRT2, IP6K1, MGAT5B, PGM2L1, TMEM209, KCTD2, CYP20A1, NFAT5, CTDSP2, PLEKHA3, ZBTB7B, PARS2, RFT1, NOVA2,
ZNF557, RBM8A, DHX40, RICTOR, MAZ, TMEM239, MAT2A, ASB6, CCL22, PITPNA, POTEM, KCNA5, SREBF2, STOML3, TMEM184C, OTULINL, GCDH

Weak evidence from PAR-CLIP, PMID 23708386 (1):
- IFFO2 (intermediate filament family orphan 2)

Weak evidence from PAR-CLIP, PMID 24398324 (8):
- H2BC5 (H2B clustered histone 5)
- KRT8 (keratin 8)
- LONRF3 (LON peptidase N-terminal domain and ring finger 3)
- MKNK2 (MAPK interacting serine/threonine kinase 2)
- PLCG2 (phospholipase C gamma 2)
- SNTN (sentan, cilia apical structure protein)
- ZCCHC3 (zinc finger CCHC-type containing 3)
- ZFP36L1 (ZFP36 like 1 zinc finger CCCH-type)

Weak evidence from PAR-CLIP, PMID 26701625 (129):
ADGRB2, ADGRF2P, ADGRL1, ADRM1, AHDC1, ALDOA, ANKRD52, AP2M1, ARHGAP39, BCL2L1, BICDL1, C11orf98, C17orf75, C8orf82, CAPN1, CBX2, CBX6, CD44, CDC37, CDCP1, CDKN1A, CFL1, CHST1, CLEC17A, CRY2,
DCAKD, DUSP4, ECE1, EFNB1, EIF1AD, EIF5A, ELFN2, ELL, FAHD1, FKBP8, FOXO6, FURIN, FZD7, GEN1, GET3, GIPC1, GPR107, GPRC5A, GPS1, GTF3C1, HLA-C, HOXB6, HOXC8, JAKMIP3, KDM6B,
KLC2, KLHDC10, KLHL36, KMT2D, LASP1, LMNB2, LSM2, MAP2K7, MICB, MICOS10-NBL1, MLEC, MRPL44, MUC3A, MYO18A, MYPN, NACC1, NBL1, NCEH1, NECTIN1, NIBAN2, NPLOC4, NPTXR, NR1H2, NTSR1, OGDH,
PCCB, PEAK1, PELP1, PEX26, PFKFB3, PGAM1, PGBD4, PHC2, PLCD3, PLXNA1, PNPLA2, PPP1R9B, PPP2R1A, PTGES2, PTPA, RAB1B, RALY, RNF187, SART3, SENP2, SETD7, SH3BP1, SIN3A, SLC16A3, SLC2A4RG,
SLC5A5, SMTN, SNX11, SPEF1, SPEM1, SPRY4, SSU72, STX1A, SUPT7L, SUSD6, TCTN2, TERF1, TGFBR3L, TMEM127, TPPP, TRAPPC10, TRIR, TRMU, TSKU, TTC9C, TTYH3, USP22, WDR45B, YWHAZ, YY1,
ZBTB3, ZNF560, ZNF587, ZNF726

Weak evidence from PAR-CLIP, PMID 27292025 (88):
- ABCG8 (ATP binding cassette subfamily G member 8)
- ASPA (aspartoacylase)
- BCL10 (BCL10 immune signaling adaptor)
- BKGD (beta-keto-L-gulonate decarboxylase)
- CCSER2 (coiled-coil serine rich protein 2)
- CD180 (CD180 molecule)
- CDC42EP4 (CDC42 effector protein 4)
- CDR1 (cerebellar degeneration related 1)
- CGNL1 (cingulin like 1)
- CLPB (ClpB family mitochondrial disaggregase)
- CRPPA (CDP-L-ribitol pyrophosphorylase A)
- CYP51A1 (cytochrome P450 family 51 subfamily A member 1)
- CYTH2 (cytohesin 2)
- DMKN (dermokine)
- DNTTIP2 (deoxynucleotidyltransferase terminal interacting protein 2)
- EEF2K (eukaryotic elongation factor 2 kinase)
- ESF1 (ESF1 nucleolar pre-rRNA processing protein)
- FAM151B (family with sequence similarity 151 member B)
- FBXO48 (F-box protein 48)
- FDXACB1 (ferredoxin-fold anticodon binding domain containing 1)
- FOXK1 (forkhead box K1)
- FOXP4 (forkhead box P4)
- GCNT3 (glucosaminyl (N-acetyl) transferase 3, mucin type)
- GINM1 (glycosylated integral membrane protein 1)
- GNAI3 (G protein subunit alpha i3)
- GNPTG (N-acetylglucosamine-1-phosphate transferase subunit gamma)
- HEXA (hexosaminidase subunit alpha)
- IGSF8 (immunoglobulin superfamily member 8)
- INTS13 (integrator complex subunit 13)
- IRGQ (immunity related GTPase Q)
- LRRC3C (leucine rich repeat containing 3C)
- MDM2 (MDM2 proto-oncogene)
- MORC4 (MORC family CW-type zinc finger 4)
- MRPS23 (mitochondrial ribosomal protein S23)
- MSMO1 (methylsterol monooxygenase 1)
- MYBL2 (MYB proto-oncogene like 2)
- MYOM2 (myomesin 2)
- NOL9 (nucleolar protein 9)
- NPC1L1 (NPC1 like intracellular cholesterol transporter 1)
- OCIAD2 (OCIA domain containing 2)
- PDZD8 (PDZ domain containing 8)
- PHB2 (prohibitin 2)
- PLEKHG3 (pleckstrin homology and RhoGEF domain containing G3)
- PPFIBP1 (PPFIB scaffold protein 1)
- PPP1R12B (protein phosphatase 1 regulatory subunit 12B)
- PRR5-ARHGAP8 (PRR5-ARHGAP8 readthrough)
- PTK6 (protein tyrosine kinase 6)
- RAB5B (RAB5B, member RAS oncogene family)
- RANBP6 (RAN binding protein 6)
- RASA4 (RAS p21 protein activator 4)
- RDH10 (retinol dehydrogenase 10)
- REEP3 (receptor accessory protein 3)
- RESF1 (retroelement silencing factor 1)
- RIF1 (replication timing regulatory factor 1)
- RPL18A (ribosomal protein L18a)
- S1PR2 (sphingosine-1-phosphate receptor 2)
- SCO1 (synthesis of cytochrome C oxidase 1)
- SCRG1 (stimulator of chondrogenesis 1)
- SENP5 (SUMO specific peptidase 5)
- SERTAD1 (SERTA domain containing 1)
- SIGLEC14 (sialic acid binding Ig like lectin 14)
- SP140L (SP140 like nuclear body protein)
- SPATA2 (spermatogenesis associated 2)
- SRSF7 (serine and arginine rich splicing factor 7)
- TCF23 (transcription factor 23)
- TGS1 (trimethylguanosine synthase 1)
- TMED10 (transmembrane p24 trafficking protein 10)
- TNNI1 (troponin I1, slow skeletal type)
- TOLLIP (toll interacting protein)
- TRAPPC2B (trafficking protein particle complex subunit 2B)
- TRIM72 (tripartite motif containing 72)
- TRMO (tRNA methyltransferase O)
- TTL (tubulin tyrosine ligase)
- TXNDC16 (thioredoxin domain containing 16)
- TYRO3 (TYRO3 protein tyrosine kinase)
- ULK2 (unc-51 like autophagy activating kinase 2)
- UNK (unk zinc finger)
- USP6NL (USP6 N-terminal like)
- VPS53 (VPS53 subunit of GARP complex)
- WFDC8 (WAP four-disulfide core domain 8)
- XTBD1 (XRN2 binding domain containing 1)
- YES1 (YES proto-oncogene 1, Src family tyrosine kinase)
- YPEL2 (yippee like 2)
- ZDHHC24 (zDHHC palmitoyltransferase 24)
- ZNF329 (zinc finger protein 329)
- ZNF713 (zinc finger protein 713)
- ZNF790 (zinc finger protein 790)
- ZSCAN22 (zinc finger and SCAN domain containing 22)
